MNXR181969: D-alanine dehydrogenase

Reaction: ubiquinol-9 (MNXM1094084) + pyruvate (MNXM23) + NH4(+) (MNXM729302) = D-alanine (MNXM1105731) + ubiquinone-9 (MNXM1363635) + H2O (WATER)
Mass and charge balanced.
Compounds:
- ubiquinol-9 (MNXM1094084; chebi:84424), C54H84O4, charge 0, SMILES COC1=C(O)C(C)=C(C/C=C(\C)CC/C=C(\C)CC/C=C(\C)CC/C=C(\C)CC/C=C(\C)CC/C=C(\C)CC/C=C(\C)CC/C=C(\C)CCC=C(C)C)C(O)=C1OC
- pyruvate (MNXM23; chebi:15361), C3H3O3, charge -1, SMILES CC(=O)C(=O)[O-]
- NH4(+) (MNXM729302; chebi:28938), H4N, charge 1, SMILES [H][N+]([H])([H])[H]
- D-alanine (MNXM1105731; chebi:57416), C3H7NO2, charge 0, SMILES C[C@@H]([NH3+])C(=O)[O-]
- ubiquinone-9 (MNXM1363635; chebi:18160), C54H82O4, charge 0, SMILES COC1=C(OC)C(=O)C(C/C=C(\C)CC/C=C(\C)CC/C=C(\C)CC/C=C(\C)CC/C=C(\C)CC/C=C(\C)CC/C=C(\C)CC/C=C(\C)CCC=C(C)C)=C(C)C1=O
- H2O (WATER; mnx:WATER), H2O, charge 0, SMILES [H]O[H]
EC numbers: 1.4.5.-

The same reaction in each source database:
- ModelSEED rxn36674 (D-alanine dehydrogenase; DALADEHYDROG-RXN.c.metaexp.CPD-9957_UBIQUINONE-9): H2O + D-Alanine + Ubiquinone-9 = NH3 + Pyruvate + ubiquinol(9)
- ModelSEED rxn36679 (D-alanine dehydrogenase; DALADEHYDROG-RXN.p.metaexp.CPD-9957_UBIQUINONE-9): H2O + D-Alanine + Ubiquinone-9 = NH3 + Pyruvate + ubiquinol(9)
